MNXR163769: 2-[(2-aminoethylcarbamoyl)methyl]-2-hydroxybutanedioate:L-2,3-diaminopropanoate ligase {2-[(L-alanin-3-ylcarbamoyl)methyl]-3-(2-aminoethylcarbamoyl)-2-hydroxypropanoate-forming}

Reaction: diphosphate + AMP + 2-[(L-alanin-3-ylcarbamoyl)methyl]-3-(2-aminoethylcarbamoyl)-2-hydroxypropanoate = ATP + (S)-2,3-diaminopropanoate + 2-[(2-aminoethylcarbamoyl)methyl]-2-hydroxybutanedioate
Mass and charge balanced.
Compounds:
- diphosphate (MNXM11; chebi:33019), HO7P2, charge -3, SMILES [H]OP(=O)([O-])OP(=O)([O-])[O-]
- AMP (MNXM728294; chebi:456215), C10H12N5O7P, charge -2, SMILES NC1=NC=NC2=C1N=CN2[C@@H]1O[C@H](COP(=O)([O-])[O-])[C@@H](O)[C@H]1O
- 2-[(L-alanin-3-ylcarbamoyl)methyl]-3-(2-aminoethylcarbamoyl)-2-hydroxypropanoate (MNXM746921; chebi:142971), C11H20N4O7, charge 0, SMILES [NH3+]CCNC(=O)C[C@](O)(CC(=O)NC[C@H]([NH3+])C(=O)[O-])C(=O)[O-]
- ATP (MNXM3; chebi:30616), C10H12N5O13P3, charge -4, SMILES NC1=NC=NC2=C1N=CN2[C@@H]1O[C@H](COP(=O)([O-])OP(=O)([O-])OP(=O)([O-])[O-])[C@@H](O)[C@H]1O
- (S)-2,3-diaminopropanoate (MNXM741396; chebi:57721), C3H8N2O2, charge 0, SMILES N[C@@H](C[NH3+])C(=O)[O-]
- 2-[(2-aminoethylcarbamoyl)methyl]-2-hydroxybutanedioate (MNXM746920; chebi:142970), C8H13N2O6, charge -1, SMILES [NH3+]CCNC(=O)C[C@](O)(CC(=O)[O-])C(=O)[O-]
EC numbers: 6.3.2.55 (2-[(L-alanin-3-ylcarbamoyl)methyl]-3-(2-aminoethylcarbamoyl)-2-hydroxypropanoate synthase); 6.3.2.ac

The same reaction in each source database:
- KEGG R12311 (2-[(2-aminoethylcarbamoyl)methyl]-2-hydroxybutanedioate:L-2,3-diaminopropanoate ligase {2-[(L-alanin-3-ylcarbamoyl)methyl]-3-(2-aminoethylcarbamoyl)-2-hydroxypropanoate-forming}): ATP + 2-[(2-Aminoethylcarbamoyl)methyl]-2-hydroxybutanedioate + L-2,3-Diaminopropanoate <=> AMP + Diphosphate + 2-[(L-Alanin-3-ylcarbamoyl)methyl]-3-(2-aminoethylcarbamoyl)-2-hydroxypropanoate
- MetaCyc RXN-19822: ATP + 2-[(2-aminoethylcarbamoyl)methyl]-2-hydroxybutanedioate + L-2,3-diaminopropanoate => AMP + diphosphate + 2-[(L-alanin-3-ylcarbamoyl)methyl]-3-(2-aminoethylcarbamoyl)-2-hydroxypropanoate + H+
- Rhea 59128: 2-[(2-aminoethylcarbamoyl)methyl]-2-hydroxybutanedioate + (S)-2,3-diaminopropanoate + ATP = 2-[(L-alanin-3-ylcarbamoyl)methyl]-3-(2-aminoethylcarbamoyl)-2-hydroxypropanoate + AMP + diphosphate
- ModelSEED rxn45007: ATP + L-2,3-Diaminopropionate + 2-[(2-aminoethylcarbamoyl)methyl]-2-hydroxybutanedioate = PPi + AMP + H+ + 2-[(L-alanin-3-ylcarbamoyl)methyl]-3-(2-aminoethylcarbamoyl)-2-hydroxypropanoate
